Differential Expression of MicroRNAs in Tumors from Chronically Inflamed or Genetic (APCMin/+) Models of Colon Cancer
Differential Expression of MicroRNAs in Tumors from Chronically Inflamed or Genetic (APCMin/+) Models of Colon Cancer. Brian M. Necela, et al. PLoS One. 2011;6(4):e18501. PMC3075242, F6

Putative mRNA targets for the 4 focus miRNAs were compiled using PicTar, MicroCosm, TargetScan, and DianaT databases. Predicted targets were overlaid in gray on the Ingenuity Molecular Mechanisms of Cancer canonical pathway.

Text mining of the figure suggests these Homo sapiens genes: IDE, CRK, NF1, BAD, ATM, BID, JUN, MYC, BAX, MAX, MDM2, OCEL1, LEF1, RBL1, APC, FADD, NCSTN, CRP
